4-phenylbutyric acid
organism not stated, Comparative Toxicogenomics Database, MeSH C075773

4-phenylbutyric acid affects the folding of protein mutant form:
- ABCC1 (PMID 22232552)

4-phenylbutyric acid affects the localization of protein mutant form:
- ABCC1 (PMID 22232552)

4-phenylbutyric acid results in increased expression of:
- MC4R (PMID 23251400)

4-phenylbutyric acid affects the splicing of mRNA:
- SMN2 (PMID 21819082)

Interactions in context:
- [4-phenylbutyric acid results in increased activity of ABCC1 protein mutant form] which binds to and results in increased transport of estradiol-17 beta-glucuronide (PMID 22232552)
- [4-phenylbutyric acid results in increased activity of ABCC1 protein mutant form] which results in increased transport of Leukotriene C4 (PMID 22232552)
- 4-phenylbutyric acid results in increased expression of and results in increased activity of ABCC1 protein mutant form (PMID 22232552)
